Galactose metabolism (SABIO-RK pathway)
Class: Carbohydrate Metabolism

1. H2O + Galactosylglycerol <-> Glycerol + D-Galactose
2. ITP + D-Tagatose 6-phosphate <-> IDP + D-Tagatose 1,6-bisphosphate
3. UTP + alpha-D-Galactose 1-phosphate <-> Diphosphate + UDPgalactose
   UTP---glucose-1-phosphate uridylyltransferase (EC 2.7.7.9): Cucumis melo Q19TV8; Oryctolagus cuniculus
   UTP-monosaccharide-1-phosphate uridylyltransferase (EC 2.7.7.64): Cucumis melo USP (Q0GZS3); Pisum sativum USP (Q5W915)
4. UTP + D-Glucose 1-phosphate <-> Diphosphate + UDPglucose
   UTP---glucose-1-phosphate uridylyltransferase (EC 2.7.7.9): Acer pseudoplatanus; Arabidopsis thaliana UGP2 (F4KGY8), UGP2 (Q9M9P3); Bos taurus UGP2 (Q07130); Cucumis melo Q19TV8; Escherichia coli; Felis silvestris catus; Homo sapiens UGP2 (Q16851); Hordeum vulgare Q43772; Oryctolagus cuniculus; Saccharomyces cerevisiae; Solanum tuberosum P19595; Sorghum bicolor
   UDP-N-acetylglucosamine diphosphorylase (EC 2.7.7.23): Escherichia coli glmU (P0ACC7); Sus scrofa
   glucose-1-phosphate cytidylyltransferase (EC 2.7.7.33): Salmonella typhi rfbF (Q8Z5I4)
   UTP-monosaccharide-1-phosphate uridylyltransferase (EC 2.7.7.64): Cucumis melo USP (Q0GZS3); Pisum sativum USP (Q5W915)
   activators (+): Glycerate 3-phosphate
   inhibitors (-): D-Galactose 1-phosphate; Phosphate; UDP; UDPgalactose
   cofactors: Mg2+
5. UTP + D-Tagatose 6-phosphate <-> UDP + D-Tagatose 1,6-bisphosphate
6. UTP + alpha-D-Glucose 1-phosphate <-> Diphosphate + UDP-D-glucose
   UTP---glucose-1-phosphate uridylyltransferase (EC 2.7.7.9): Arabidopsis thaliana UGP3 (F4IY62); Homo sapiens UGP2 (Q16851); Solanum tuberosum P19595
   UDP-N-acetylglucosamine diphosphorylase (EC 2.7.7.23): Arabidopsis thaliana
   inhibitors (-): UDP
   cofactors: Mg2+
7. UTP + alpha-D-Galactose 1-phosphate <-> Diphosphate + UDP-D-galactose
8. alpha-Lactose + Protein N-phosphohistidine <-> Protein histidine + Lactose 6-phosphate
9. Protein N-phosphohistidine + Galactitol <-> Protein histidine + D-Galactitol 1-phosphate
10. Protein N-phosphohistidine + Lactose <-> Protein histidine + Lactose 6-phosphate
   protein-Npi-phosphohistidine---lactose phosphotransferase (EC 2.7.1.207): Lactococcus lactis subsp. lactis
11. H2O + Melibiitol <-> D-Mannose + D-Galactose
12. H2O + Melibiitol <-> D-Galactose + D-Sorbitol
13. H2O + Melibiitol <-> D-Galactose + Sorbitol
14. H+ + NADPH + beta-D-Galactose <-> NADP+ + 3-Keto-beta-D-galactose
15. CTP + D-Tagatose 6-phosphate <-> CDP + D-Tagatose 1,6-bisphosphate
16. H2O + N-Acetyl-D-galactosamine 6-phosphate <-> Acetate + D-Galactosamine 6-phosphate
17. 2-Keto-3-deoxy-D-galactonate <-> Pyruvate + D-Glyceraldehyde
   2-Keto-3-deoxygluconate aldolase (EC 4.1.2.55): Sulfolobus solfataricus O54288
18. H2O + 4-Methylumbelliferyl-alpha-D-galactoside <-> alpha-D-Galactose + 4-Methylumbelliferone
   alpha-galactosidase (EC 3.2.1.22): Homo sapiens GLA (P06280), NAGA (P17050); Mus musculus Gla (P51569)
   alpha-N-acetylgalactosaminidase (EC 3.2.1.49): Homo sapiens
   inhibitors (-): 1-Deoxygalactonojirimycin; myo-Inositol
19. H+ + NADPH + L-Xylo-3-hexulose <-> NADP+ + D-Sorbitol
   With NAD(+) or NADP(+) as acceptor (EC 1.1.1): Trichoderma reesei lxr4 (G0RNA2)
20. NADP+ + D-Galactose <-> H+ + NADPH + D-Galactono-1,4-lactone
   L-arabinose 1-dehydrogenase [NAD(P)+] (EC 1.1.1.376): Azospirillum brasilense araA (Q53TZ2)
   D-xylose 1-dehydrogenase (NADP+) (EC 1.1.1.179): Trichoderma reesei
21. NAD+ + D-Galactose <-> NADH + H+ + D-Galactono-1,5-lactone
   glucose 1-dehydrogenase (EC 1.1.1.47): Oncorhynchus mykiss
22. ATP + D-Galactose <-> ADP + alpha-D-Galactose 1-phosphate
   galactokinase (EC 2.7.1.6): Escherichia coli galK (P0A6T3); Homo sapiens GALK1 (P51570); Rattus norvegicus; Vicia faba
23. NADH + H+ + D-Galactose <-> NAD+ + Galactitol
   L-iditol 2-dehydrogenase (EC 1.1.1.14): Oryctolagus cuniculus
   aldehyde reductase (EC 1.1.1.21): Candida intermedia; Candida tenuis
24. NAD+ + D-Galactose <-> NADH + H+ + D-Galactono-1,4-lactone
   aldose 1-dehydrogenase (EC 1.1.1.121): Pseudomonas reinekei
   L-arabinose 1-dehydrogenase [NAD(P)+] (EC 1.1.1.376): Azospirillum brasilense araA (Q53TZ2)
25. H+ + NADPH + D-Galactose <-> NADP+ + Galactitol
   aldehyde reductase (EC 1.1.1.21): Bos taurus AKR1B1 (P16116); Candida intermedia; Cryptococcus flavus; Homo sapiens AKR1B10 (O60218), AKR1B1 (P15121); Oryctolagus cuniculus AKR1B1 (P15122)
   alcohol dehydrogenase (NADP+) (EC 1.1.1.2): Homo sapiens AKR1A1 (P14550); Mus musculus
   glucuronate reductase (EC 1.1.1.19): Bos taurus; Homo sapiens
   With NAD(+) or NADP(+) as acceptor (EC 1.1.1): Trichoderma reesei xyl1 (Q876L8)
26. H2O + O2 + D-Galactose <-> H2O2 + D-Galactonate
27. D-Tagatose 1,6-bisphosphate <-> D-Glyceraldehyde 3-phosphate + Glycerone phosphate
   tagatose-bisphosphate aldolase (EC 4.1.2.40): Escherichia coli fbaA (P0AB71), kbaY (P0AB74), gatY (P0C8J6), gatZ (P0C8J8), kbaZ (P0C8K0), Q1R438; Lactococcus lactis subsp. cremoris Q02VC1; Lactococcus lactis subsp. lactis
   fructose-bisphosphate aldolase (EC 4.1.2.13): Escherichia coli
   inhibitors (-): Magnesium chloride; NaCl
28. UDPgalactose <-> UDP-D-galacto-1,4-furanose
29. D-Glucose + UDPgalactose <-> alpha-Lactose + UDP
30. UDPgalactose + Galactan <-> UDP + Galactan
31. UDPgalactose + myo-Inositol <-> UDP + 1-alpha-D-Galactosyl-myo-inositol
32. UDPglucose <-> UDPgalactose
   UDP-glucose 4-epimerase (EC 5.1.3.2): Arabidopsis thaliana UGE1 (Q42605), UGE3 (Q8LDN8), UGE4 (Q9C7W7), UGE5 (Q9SN58), UGE2 (Q9T0A7); Bos taurus; Escherichia coli galE (P09147); Homo sapiens GALE (Q14376); Streptococcus thermophilus galE (P21977)
   inhibitors (-): 6-Bromo-2-hydroxy-1-naphthalenecarboxaldehyde-O-uridine-oxime; UDP-6-deoxygalactose
   cofactors: NAD+
33. alpha-D-Galactose 1-phosphate + UDPglucose <-> D-Glucose 1-phosphate + UDPgalactose
   UDP-glucose---hexose-1-phosphate uridylyltransferase (EC 2.7.7.12): Escherichia coli galT (P09148); Homo sapiens GALT (P07902)
   cofactors: Fe2+; Zn2+
34. UDP-D-glucose + alpha-D-Galactose 1-phosphate <-> UDP-D-galactose + alpha-D-Glucose 1-phosphate
   UDP-glucose---hexose-1-phosphate uridylyltransferase (EC 2.7.7.12): Escherichia coli galE (P09147), galT (P09148); Homo sapiens GALT (P07902); Rattus norvegicus Galt (P43424)
   inhibitors (-): ADP alpha-D-glucoside; ATP; CDPglucose; GDPmannose; UDP; UDPglucuronate; UDPmannose; UMP; UTP; dTDPglucose
35. UDP-D-glucose <-> UDP-D-galactose
   UDP-glucose 4-epimerase (EC 5.1.3.2): Escherichia coli galE (P09147), galT (P09148); Homo sapiens GALE (Q14376); Hordeum vulgare UGE1 (Q58IJ6); Pinus sylvestris; Populus canadensis
   inhibitors (-): UDP; UMP
   cofactors: NAD+
36. UDP-D-galactose <-> UDP-D-galacto-1,4-furanose
37. UDP-D-galactose + Galactan <-> UDP + Galactan
38. UDP-D-galactose + myo-Inositol <-> UDP + 1-alpha-D-Galactosyl-myo-inositol
39. UDP-D-galactose + D-Glucose <-> alpha-Lactose + UDP
   lactose synthase (EC 2.4.1.22): Bos taurus B4GALT1 (P08037); Rattus norvegicus B4galt1 (P80225)
   activators (+): Mn2+; alpha-Lactalbumin
40. H2O + Lactose 6-phosphate <-> Phosphate + alpha-Lactose
41. H2O + Lactose 6-phosphate <-> beta-D-Glucose + D-Galactose 6-phosphate
42. NAD+ + D-Galactitol 1-phosphate <-> NADH + H+ + D-Tagatose 6-phosphate
43. H2O + D-Galactono-1,4-lactone <-> D-Galactonate
44. H2O + D-Galactono-1,5-lactone <-> D-Galactonate
   gluconolactonase (EC 3.1.1.17): Rattus norvegicus
   cofactors: Mn2+
45. NAD+ + Galactitol <-> NADH + H+ + D-Tagatose
46. D-Galactonate <-> H2O + 2-Dehydro-3-deoxy-D-galactonate
   gluconate dehydratase (EC 4.2.1.39): Sulfolobus solfataricus
47. H2O + alpha-Lactose <-> D-Glucose + D-Galactose
   beta-galactosidase (EC 3.2.1.23): Kluyveromyces lactis LAC4 (P00723); Sulfolobus solfataricus lacS (P22498)
48. H2O + alpha-Lactose <-> alpha-D-Glucose + D-Galactose
49. alpha-Lactose + FAD <-> FADH2 + 3-Ketolactose
50. H2O + Galactan <-> D-Galactose + Galactan
   beta-galactosidase (EC 3.2.1.23): Trichoderma reesei bga1 (Q70SY0)
51. H2O + 1-alpha-D-Galactosyl-myo-inositol <-> D-Galactose + myo-Inositol
52. Sucrose + 1-alpha-D-Galactosyl-myo-inositol <-> Raffinose + myo-Inositol
   galactinol---sucrose galactosyltransferase (EC 2.4.1.82): Vicia faba
53. Raffinose + 1-alpha-D-Galactosyl-myo-inositol <-> myo-Inositol + Stachyose
   galactinol---raffinose galactosyltransferase (EC 2.4.1.67): Pisum sativum STS1 (Q93XK2)
54. D-Glucose 1-phosphate <-> alpha-D-Glucose 6-phosphate
   phosphoglucomutase (EC 5.4.2.2): Rattus norvegicus Pgm1 (P38652); Saccharomyces cerevisiae
55. alpha-D-Glucose 1-phosphate <-> alpha-D-Glucose 6-phosphate
   phosphoglucomutase (EC 5.4.2.2): Bacillus cereus; Bacillus subtilis pgcA (P18159); Drosophila melanogaster Pgm1 (Q9VUY9); Homo sapiens PGM3 (O95394), PGM1 (P36871), PGM2 (Q96G03); Lactococcus lactis subsp. cremoris; Micrococcus luteus; Pseudomonas aeruginosa algC (P26276); Saccharomyces cerevisiae PRM15 (Q03262); Solanum tuberosum
   phosphomannomutase (EC 5.4.2.8): Homo sapiens PMM1 (Q92871)
   activators (+): Ethylenediaminetetraacetic acid; alpha-D-Glucose 1,6-bisphosphate
   inhibitors (-): 2,3-Bisphospho-D-glycerate; 2,3-Bisphosphoglycerate; D-Fructose 1,6-bisphosphate; GTP; Hg2+; UTP; alpha-D-Ribose 1-phosphate
   cofactors: D-Glucose 1,6-bisphosphate; Mg2+; alpha-D-Glucose 1,6-bisphosphate
56. D-Galactose 6-phosphate <-> D-Tagatose 6-phosphate
   galactose-6-phosphate isomerase (EC 5.3.1.26): Lactococcus lactis subsp. lactis
57. ATP + D-Tagatose 6-phosphate <-> ADP + D-Tagatose 1,6-bisphosphate
   tagatose-6-phosphate kinase (EC 2.7.1.144): Lactococcus lactis subsp. lactis
   6-phosphofructokinase (EC 2.7.1.11): Lactococcus lactis subsp. lactis pfkA (P0DOB6); Oryctolagus cuniculus PFKM (P00511)
58. ATP + D-Tagatose <-> ADP + D-Tagatose 6-phosphate
59. ATP + 2-Dehydro-3-deoxy-D-galactonate <-> ADP + 2-Dehydro-3-deoxy-D-galactonate 6-phosphate
60. ATP + D-Glucose <-> ADP + D-Glucose 6-phosphate
   hexokinase (EC 2.7.1.1): Asterias amurensis; Bacteroides fragilis Q64YW5; Bos taurus HK1 (P27595); Botrytis cinerea hxk (A1Z0M7); Candida albicans HXK1 (Q59RW5); Drosophila melanogaster; Entamoeba histolytica HXK1 (Q27647), HXK2 (Q27648); Gallus gallus; Homo sapiens HK1 (P19367), GCK (P35557), HK2 (P52789), HK3 (P52790); Kluyveromyces lactis RAG5 (P33284); Mus musculus; Nicotiana tabacum HXK2 (Q6Q8A5); Oncorhynchus mykiss HK1 (Q5G1T8); Oryctolagus cuniculus; Pisum sativum; Plasmodium falciparum HK (Q02155); Rana catesbeiana; Rattus norvegicus Hk1 (P05708), Hk2 (P27881), Hk3 (P27926); Saccharomyces cerevisiae HXK1 (P04806), HXK2 (P04807); Salmo salar; Schizosaccharomyces pombe hxk2 (P50521); Solanum chacoense; Solanum tuberosum HXK1 (O64390); Sulfolobus tokodaii ST2354 (Q96Y14); Sus scrofa; Thermoproteus tenax hxk (Q7ZAH1); Trypanosoma brucei Tb10.70.5800 (Q38C41), HK (Q95PL2); Trypanosoma cruzi Tc00.1047053508951.20 (Q4D3P5), Tc00.1047053510121.20 (Q4DQ27), HK (Q8ST54)
   glucokinase (EC 2.7.1.2): Acer pseudoplatanus; Aeropyrum pernix glk (Q9YA47); Botrytis cinerea glk (A1Z0M6); Escherichia coli glk (P0A6V8); Homo sapiens GCK (P35557); Lactococcus lactis subsp. lactis glk (Q9CE25); Lysinibacillus sphaericus glck (A0SZU9); Mus musculus; Mycobacterium tuberculosis ppgK (A5U654); Oncorhynchus mykiss GK (O93314); Pisum sativum; Rattus norvegicus Gck (P17712); Saccharomyces cerevisiae GLK1 (P17709); Saccharum officinarum; Salmo salar; Streptococcus pyogenes
   N-acetylglucosamine kinase (EC 2.7.1.59): Escherichia coli nagK (P75959)
   N-acylmannosamine kinase (EC 2.7.1.60): Escherichia coli nanK (P45425)
   fructokinase (EC 2.7.1.4): Escherichia coli mak (P23917)
   allose kinase (EC 2.7.1.55): Escherichia coli alsK (P32718)
   activators (+): 5-({3-isopropoxy-5-[2-(3-thienyl)ethoxy]benzoyl}amino)-1,3,4-thiadiazole-2-carboxylic acid; 6-[(3isobutoxy-5-isopropoxybenzoyl)amino]nicotinic acid; Sorbitol
   inhibitors (-): (3-Bromo-phenyl)-aminomethylene-1,1-bisphosphonate; (9-Ethyl-9H-3-carbazolyl)-aminomethylene-1,1-biphosphonate; 1,5-Anhydro-D-glucitol 6-phosphate; 1,5-Anhydroglucitol 6-phosphate; 2,3-Bisphosphoglycerate; 2-(Pyridin-4-yl)-1-hydroxyethane-1,1-bisphosphonate; 2-Deoxy-D-glucose; 2-Phospho-D-glycerate; ADP; AMP; ATP4-; D-Fructose; D-Fructose 6-phosphate; D-Galactose; D-Glucosamine; D-Glucose 1,6-bisphosphate; D-Lyxose; D-Mannose; D-Xylose; Diphosphate; Fructose 1,6-bisphosphate; Fructose 6-phosphate; Geigerinin; Glycerate 3-phosphate; Glycerone phosphate; Mg2+; N-Acetyl-D-glucosamine; N-Acetylglucosamine; Phosphate; Phosphoenolpyruvate; Reduced glutathione; Stearate; Trehalose 6-phosphate; alpha,beta-Methylene ADP; alpha-D-Mannoheptulopyranose
   cofactors: Magnesium chloride; Mg2+
61. ATP + D-Glucose <-> ADP + Glucose 6-phosphate
   hexokinase (EC 2.7.1.1): Bos taurus; Brugia malayi Bm4678 (Q56VN6); Homo sapiens HK1 (P19367); Rattus norvegicus; Saccharomyces cerevisiae; Schistosoma mansoni Q26609; Schizosaccharomyces pombe hxk1 (Q09756); Trypanosoma cruzi HK (Q8ST54)
   glucokinase (EC 2.7.1.2): Homo sapiens GCK (P35557)
   activators (+): Mg2+
   inhibitors (-): 1,5-Anhydroglucitol 6-phosphate; 6-Aminoglucose; AMP; Diphosphate
62. ATP + alpha-D-Glucose <-> alpha-D-Glucose 6-phosphate + ADP
   hexokinase (EC 2.7.1.1): Rattus norvegicus Hk1 (P05708), Hk2 (P27881), Hk3 (P27926); Saccharomyces cerevisiae
   glucokinase (EC 2.7.1.2): Rattus norvegicus; Saccharomyces cerevisiae
63. H2O + 3-Ketolactose <-> beta-D-Glucose + 3-Keto-beta-D-galactose
64. H2O + Raffinose <-> D-Fructose + Melibiose
   beta-fructofuranosidase (EC 3.2.1.26): Solanum tuberosum; Triticum aestivum
65. H2O + Raffinose <-> Sucrose + D-Galactose
   alpha-galactosidase (EC 3.2.1.22): Aspergillus niger; Aspergillus tamarii; Bacteroides ovatus; Cucumis sativus; Cucurbita pepo; Spodoptera frugiperda; Tenebrio molitor
66. H2O + Stachyose <-> Raffinose + D-Galactose
   alpha-galactosidase (EC 3.2.1.22): Aspergillus tamarii; Bacteroides ovatus; Cucumis sativus; Cucurbita pepo; Spodoptera frugiperda; Tenebrio molitor
   beta-fructofuranosidase (EC 3.2.1.26): Solanum tuberosum
67. H2O + Stachyose <-> D-Fructose + D-Gal alpha 1->6D-Gal alpha 1->6D-Glucose
68. alpha-D-Glucose 6-phosphate + H2O <-> Phosphate + alpha-D-Glucose
69. 2-Dehydro-3-deoxy-D-galactonate 6-phosphate <-> D-Glyceraldehyde 3-phosphate + Pyruvate
70. H2O + D-Glucose 6-phosphate <-> Phosphate + D-Glucose
   glucose-6-phosphatase (EC 3.1.3.9): Cavia porcellus Q8K3T9; Homo sapiens G6PC1 (P35575), G6PC3 (Q9BUM1); Rattus norvegicus G6pc1 (P43428)
   inositol-phosphate phosphatase (EC 3.1.3.25): Homo sapiens IMPA1 (P29218)
   acid phosphatase (EC 3.1.3.2): Lactococcus lactis subsp. lactis; Lupinus luteus
   inhibitors (-): Vanadate
   cofactors: Mg2+
71. H2O + Glucose 6-phosphate <-> Phosphate + Glucose
   sugar-phosphatase (EC 3.1.3.23): Lactococcus lactis subsp. lactis
   N-acylneuraminate-9-phosphatase (EC 3.1.3.29): Homo sapiens NANP (Q8TBE9)
   glucose-6-phosphatase (EC 3.1.3.9): Mustela vison; Streptococcus bovis
   inositol-phosphate phosphatase (EC 3.1.3.25): Lilium longiflorum
   alkaline phosphatase (EC 3.1.3.1): Homo sapiens ALPI (P09923)
   5-amino-6-(5-phospho-D-ribitylamino)uracil phosphatase (EC 3.1.3.104): Bacillus subtilis ycsE (P42962)
   acid phosphatase (EC 3.1.3.2): Escherichia coli; Ipomoea batatas PAP1 (Q9SE00)
   Phosphoric monoester hydrolases (EC 3.1.3): Mus musculus
   activators (+): HPr S46A; HPr S46D; Mg2+
   cofactors: Fe3+; Mg2+; Mn2+
72. H2O + Melibiose <-> D-Glucose + D-Galactose
   alpha-galactosidase (EC 3.2.1.22): Aspergillus tamarii; Bacteroides ovatus; Bacteroides thetaiotaomicron BT_1871 (Q8A6L0); Cucumis sativus; Homo sapiens GLA (P06280); Spodoptera frugiperda; Tenebrio molitor
   cofactors: Ca2+
73. H2O + Sucrose <-> D-Glucose + D-Fructose
   amylosucrase (EC 2.4.1.4): Deinococcus radiodurans; Neisseria polysaccharea ams (Q9ZEU2)
   beta-fructofuranosidase (EC 3.2.1.26): Acer pseudoplatanus; Arabidopsis thaliana CWINV1 (Q43866); Daucus carota Q9ZR47; Glycine max cwinv (Q7XA49); Pyrus pyrifolia PpAIV1 (B2NIA0), PpAIV2 (B2NIA1); Rumex dentatus; Saccharum officinarum; Solanum lycopersicum TIV1 (P29000); Solanum tuberosum; Streptococcus mutans scrB (P13522)
   inulosucrase (EC 2.4.1.9): Lactobacillus johnsonii inuJ (Q74K42)
   levansucrase (EC 2.4.1.10): Streptococcus salivarius ftf (Q55242)
   inhibitors (-): ATP; CTP; Ca2+; Cu2+; GTP; Magnesium chloride; Mercuric chloride; Mn2+; Pyridoxal phosphate; SDS; Tris chloride; Tromethamine; UTP; Urea; p-Chloromercuribenzoate
   cofactors: Ca2+
74. H2O + D-Gal alpha 1->6D-Gal alpha 1->6D-Glucose <-> D-Galactose + Melibiose
75. ATP + Glucose <-> ADP + Glucose 6-phosphate
   hexokinase (EC 2.7.1.1): Ascaris suum Q6SYC5; Aspergillus niger hxk (O93964); Bos taurus HK1 (P27595); Canis familiaris; Entamoeba histolytica HXK1 (Q27647); Homo sapiens HK1 (P19367); Leishmania mexicana HK (Q4VT68); Mus musculus Hk2 (O08528), Hk1 (P17710); Oncorhynchus mykiss; Oryctolagus cuniculus; Plasmodium falciparum HK (Q02155); Rattus norvegicus Gck (P17712), Hk2 (P27881); Saccharomyces cerevisiae HXK1 (P04806), HXK2 (P04807); Schistosoma mansoni Q26609; Toxoplasma gondii HXK (Q969A8); Triticum aestivum Q52QT9; Ustilago maydis
   glucokinase (EC 2.7.1.2): Bufo marinus; Escherichia coli glk (P0A6V8); Geobacillus stearothermophilus; Rattus norvegicus Gck (P17712), Gckr (Q07071); Saccharomyces cerevisiae GLK1 (P17709); Streptococcus mutans; Sus scrofa
   glucokinase (EC 2.7.1.1 2.7.1.2): Rattus norvegicus
   N-acetylglucosamine kinase (EC 2.7.1.59): Escherichia coli nagK (P75959)
   activators (+): Phosphate
   inhibitors (-): 1,5-Anhydro-D-glucitol 6-phosphate; 1,5-Anhydroglucitol 6-phosphate; 2-Phospho-D-glycerate; AMP; Citrate; Cu2+; D-Erythrose 4-phosphate; D-Glyceraldehyde 3-phosphate; D-Mannose; D-Ribose 5-phosphate; D-Ribulose 5-phosphate; D-Xylose; D-Xylulose 5-phosphate; Diphosphate; Fructose; Fructose 6-phosphate; Glucose 1,6-diphosphate; Glycerate 3-phosphate; Glycerone phosphate; Hycanthone; Mannose 6-phosphate; N-((N-Glycylglycyl)glycyl)-2-amino-2-deoxy-D-glucose; N-(6-Aminohexanoyl)-2-amino-2-deoxy-D-glucose; N-(Glycylglycyl)-2-amino-2-deoxy-D-glucose; N-Acetylglucosamine; S-Nitrosoglutathione; alpha-D-Mannoheptulopyranose
   cofactors: Mg2+